Organism: Salmonella arizonae (strain ATCC BAA-731 / CDC346-86 / RSK2980)

Member: Phospho-N-acetylmuramoyl-pentapeptide-transferase, gene mraY (SARI_02876), UniProt A9MQC5, EC 2.7.8.13
  UDP-N-acetyl-alpha-D-muramoyl-L-alanyl-gamma-D-glutamyl-meso-2,6-diaminopimeloyl-D-alanyl-D-alanine + di-trans,octa-cis-undecaprenyl phosphate = di-trans,octa-cis-undecaprenyl diphospho-N-acetyl-alpha-D-muramoyl-L-alanyl-D-glutamyl-meso-2,6-diaminopimeloyl-D-alanyl-D-alanine + UMP [RHEA:28386]
  Cofactors: Mg(2+)
  Location: Cell inner membrane; Multi-pass membrane protein
  Evidence for the pathway: by sequence model
Member: Biosynthetic peptidoglycan transglycosylase, gene mtgA (SARI_04299), UniProt A9MNZ9, EC 2.4.99.28
  [GlcNAc-(1->4)-Mur2Ac(oyl-L-Ala-gamma-D-Glu-L-Lys-D-Ala-D-Ala)](n)-di-trans,octa-cis-undecaprenyl diphosphate + beta-D-GlcNAc-(1->4)-Mur2Ac(oyl-L-Ala-gamma-D-Glu-L-Lys-D-Ala-D-Ala)-di-trans,octa-cis-undecaprenyl diphosphate = [GlcNAc-(1->4)-Mur2Ac(oyl-L-Ala-gamma-D-Glu-L-Lys-D-Ala-D-Ala)](n+1)-di-trans,octa-cis-undecaprenyl diphosphate + di-trans,octa-cis-undecaprenyl diphosphate + H(+) [RHEA:23708]
  Location: Cell inner membrane; Single-pass membrane protein
  Evidence for the pathway: by sequence model
Member: UDP-N-acetylglucosamine 1-carboxyvinyltransferase, gene murA (SARI_04318), UniProt A9MP18, EC 2.5.1.7
  phosphoenolpyruvate + UDP-N-acetyl-alpha-D-glucosamine = UDP-N-acetyl-3-O-(1-carboxyvinyl)-alpha-D-glucosamine + phosphate [RHEA:18681]
  Location: Cytoplasm
  Evidence for the pathway: by sequence model
Member: UDP-N-acetylmuramate--L-alanine ligase, gene murC (SARI_02872), UniProt A9MQC1, EC 6.3.2.8
  UDP-N-acetyl-alpha-D-muramate + L-alanine + ATP = UDP-N-acetyl-alpha-D-muramoyl-L-alanine + ADP + phosphate + H(+) [RHEA:23372]
  Location: Cytoplasm
  Evidence for the pathway: by sequence model
Member: UDP-N-acetylglucosamine--N-acetylmuramyl-(pentapeptide) pyrophosphoryl-undecaprenol N-acetylglucosamine transferase, gene murG (SARI_02873), UniProt A9MQC2, EC 2.4.1.227
  di-trans,octa-cis-undecaprenyl diphospho-N-acetyl-alpha-D-muramoyl-L-alanyl-D-glutamyl-meso-2,6-diaminopimeloyl-D-alanyl-D-alanine + UDP-N-acetyl-alpha-D-glucosamine = di-trans,octa-cis-undecaprenyl diphospho-[N-acetyl-alpha-D-glucosaminyl-(1->4)]-N-acetyl-alpha-D-muramoyl-L-alanyl-D-glutamyl-meso-2,6-diaminopimeloyl-D-alanyl-D-alanine + UDP + H(+) [RHEA:31227]
  Location: Cell inner membrane; Peripheral membrane protein; Cytoplasmic side
  Function: Cell wall formation. Catalyzes the transfer of a GlcNAc subunit on undecaprenyl-pyrophosphoryl-MurNAc-pentapeptide (lipid intermediate I) to form undecaprenyl-pyrophosphoryl-MurNAc-(pentapeptide)GlcNAc (lipid intermediate II).
  Evidence for the pathway: by sequence model

Pathway: peptidoglycan biosynthesis (cell wall biogenesis) in Salmonella arizonae (strain ATCC BAA-731 / CDC346-86 / RSK2980).
